GhPLP2 Positively Regulates Cotton Resistance to Verticillium Wilt by Modulating Fatty Acid Accumulation and Jasmonic Acid Signaling Pathway
GhPLP2 Positively Regulates Cotton Resistance to Verticillium Wilt by Modulating Fatty Acid Accumulation and Jasmonic Acid Signaling Pathway. Yutao Zhu, et al. Front Plant Sci. 2021;12:749630. PMC8593000, F9

A proposed model for the involvement of GhPLP2 in plant resistance against Verticillium dahliae. LOX, lipoxygenase; AOS, allene oxide synthase; OPR3, cis-(+)-12-oxo-phytodienoic acid reductase 3.
